MNXR164873: N-acetylphosphatidylethanolamine-hydrolyzing phospholipase D

Reaction: a phosphatidate (MNXM1107831) + H(+) (MNXM1) + N-(9Z,12Z-octadecadienoyl)-ethanolamine (MNXM60186) = an N-linoleoyl-phosphatidylethanolamine (MNXM743951) + H2O (WATER)
Mass and charge balanced.
Compounds:
- a phosphatidate (MNXM1107831; metacycM:L-PHOSPHATIDATE), C5H5O8P*2, charge -2, SMILES [*]C(=O)OC[C@H](COP(=O)([O-])[O-])OC([*])=O
- H(+) (MNXM1; mnx:PROTON), H, charge 1, SMILES [H+]
- N-(9Z,12Z-octadecadienoyl)-ethanolamine (MNXM60186; chebi:64032), C20H37NO2, charge 0, SMILES CCCCC/C=C\C/C=C\CCCCCCCC(=O)NCCO
- an N-linoleoyl-phosphatidylethanolamine (MNXM743951; metacycM:N-Linoleoyl-PE), C25H41NO9P*2, charge -1, SMILES [*]C(=O)OC[C@H](COP(=O)([O-])OCCNC(=O)CCCCCCC/C=C\C/C=C\CCCCC)OC([*])=O
- H2O (WATER; mnx:WATER), H2O, charge 0, SMILES [H]O[H]
EC numbers: 3.1.4.54 (N-acetylphosphatidylethanolamine-hydrolyzing phospholipase D)

The same reaction in each source database:
- MetaCyc RXN-20518: an N-linoleoyl-phosphatidylethanolamine + H2O => linoleoyl ethanolamide + a phosphatidate + H+
